MNXR156893: Exchange reaction for Losartan-N2-glucuronide / Losartan-M7 in portal blood

Reaction: Losartan-N2-glucuronide / Losartan-M7 (MNXM744779) [side 1] = Losartan-N2-glucuronide / Losartan-M7 (MNXM744779) [side 2]
Mass and charge balanced. Transport between compartments.

The same reaction in each source database:
- BiGG EX_lstnm7_e (Exchange reaction for Losartan-N2-glucuronide / Losartan-M7 in portal blood): Losartan-N2-glucuronide / Losartan-M7 [model boundary] = Losartan-N2-glucuronide / Losartan-M7 [extracellular]
- BiGG LSTNM7TDhc (Uptake of Losartan-N2-glucuronide / Losartan-M7 into hepatocytes via diffusion): Losartan-N2-glucuronide / Losartan-M7 [cytosol] = Losartan-N2-glucuronide / Losartan-M7 [extracellular]
- BiGG LSTNM7itr: Losartan-N2-glucuronide / Losartan-M7 [cytosol] = Losartan-N2-glucuronide / Losartan-M7 [endoplasmic reticulum]
